Left side:
- N(omega),N(omega)-dimethyl-L-arginine [Nω,Nω-dimethyl-L-argininium(1+)]: CHEBI:58326; formula C8H19N4O2, charge 1; SMILES CN(C)C(=[NH2+])NCCC[C@H]([NH3+])C(=O)[O-]
- oxaloacetate [oxaloacetate(2−)]: CHEBI:16452; formula C4H2O5, charge -2; SMILES O=C([O-])CC(=O)C(=O)[O-]
Right side:
- 5-(3,3-dimethylguanidino)-2-oxopentanoate: CHEBI:197301; formula C8H15N3O3, charge 0; SMILES CN(C)C(=[NH2+])NCCCC(=O)C(=O)[O-]
- L-aspartate [L-aspartate(1−)]: CHEBI:29991; formula C4H6NO4, charge -1; SMILES [NH3+][C@@H](CC(=O)[O-])C(=O)[O-]
Reaction SMILES (left to right): CN(C)C(=[NH2+])NCCC[C@H]([NH3+])C(=O)[O-].O=C([O-])CC(=O)C(=O)[O-]>>CN(C)C(=[NH2+])NCCCC(=O)C(=O)[O-].[NH3+][C@@H](CC(=O)[O-])C(=O)[O-]
Status: approved, chemically balanced.

Enzymes curated in Swiss-Prot (5 proteins, 5 organisms):
- Rattus norvegicus (Rat): Agxt2, Alanine--glyoxylate aminotransferase 2, mitochondrial (Q64565; experimental; PMID:2123486)
- Bos taurus (Bovine): AGXT2, Alanine--glyoxylate aminotransferase 2, mitochondrial (Q17QF0; by similarity)
- Homo sapiens (Human): AGXT2, Alanine--glyoxylate aminotransferase 2, mitochondrial (Q9BYV1; by similarity)
- Mus musculus (Mouse): Agxt2, Alanine--glyoxylate aminotransferase 2, mitochondrial (Q3UEG6; by similarity)
- Pongo abelii (Sumatran orangutan) (Pongo pygmaeus abelii): AGXT2, Alanine--glyoxylate aminotransferase 2, mitochondrial (Q5RFA3; by similarity)

Literature: PMID:2123486

These participants make up RHEA:77343: N(omega),N(omega)-dimethyl-L-arginine + oxaloacetate = 5-(3,3-dimethylguanidino)-2-oxopentanoate + L-aspartate
